Pathway figure: Mast cell-derived exosomes and claudin regulation in ulcerative colitis: emerging insights and therapeutic potential
Paper: Mast cell-derived exosomes and claudin regulation in ulcerative colitis: emerging insights and therapeutic potential. Shao-han Li, et al. Nanoscale Adv. 2025 Sep 10;7(21). PMC12516517, F2
Possible Homo sapiens genes, matched automatically to the figure's text: TH, ELL, BAD

Caption: Re-analysis of the public data from GSE214695 to investigate cell to cell communication. (A) Total interaction number and strength between all cell types in the HC group and interaction number and strength specifically between mast cells and other cell types. (B) All pathways communication (number and weights) specifically between other cell populations and mast cells. (C) The number and intensity of ECM-receptor communication between mast cells and individual cells in the UC group. (D) The comparison of secreted signaling interaction strength and number between mast cells and distinct cell populations
